Crown root initiation

Organism: Oryza sativa
Source: Plant Reactome R-OSA-9030676

Evidence (PubMed): 26307379, 21481033

Parent pathway: Crown root development

Steps (the source gives no order; links and order are inferred where one step's product is used by another):

1. Expression of RR1
Outputs: RR1
Takes place in: nucleoplasm
Activators (+): CRL5
CRL5 promotes crown root initiation through repression of cytokinin signaling by positively regulating OsRR1 (Kitomi et al., 2011).
Evidence (PubMed): 21481033
Followed by: step 3

2. Expression of RR2
Outputs: RR2
Takes place in: nucleoplasm
Activators (+): ERF3 (Os01g0797600)
During crown root initiation, ERF3 represses cytokinin signaling by directly activating RR2 expression (Zhao et al., 2015).
Evidence (PubMed): 26307379
Followed by: step 3

3. Expression of cytokinin response genes
Equation: cytokinin → Cytokinin response gene transcripts
Takes place in: nucleoplasm
Inhibited by: RR2 | RR1
Evidence (PubMed): 21481033, 26307379

Genes (4): Os01g0797600, Q0D8V3, Q2HWG4, Q6YVX7